Pathway figure: Silencing of AbCYP82M3 disrupts tropane and pyrrolidine alkaloid biosynthesis
Paper: Tropinone synthesis via an atypical polyketide synthase and P450-mediated cyclization. Matthew A. Bedewitz, et al. Nat Commun. 2018;9:5281. PMC6290073, F5

Caption: Silencing of AbCYP82M3 disrupts tropane and pyrrolidine alkaloid biosynthesis. a The tropane and pyrrolidine alkaloid biosynthetic pathway in the Solanaceae starting from putrescine (1). Experimentally validated enzymes are shown in blue, AbPYKS and AbCYP82M3 are shown in red, and unknown reactions are noted with question marks. Enzyme abbreviations are as follows: PMT putrescine methyltransferase, MPO methylputrescine oxidase, TRI tropinone reductase I, TRII tropinone reductase II, CYP80F1 littorine mutase, H6H hyoscyamine-6-hydroxylase. Formation of cuscohygrine (9) via nonenzymatic decarboxylative condensation as per Supplementary Figure is shown in red. b Abundance of tropane and pyrrolidine alkaloids together with selected precursors in TRV2 empty vector control lines (cyan bars) and AbCYP82M3 VIGS lines (red bars). Data are presented as the mean n = 21 biological replicates. Asterisks denote significant differences (***p < 0.001) as determined by Student’s t test. For each box plot, the lower and upper bounds of the box indicate the first and third quartiles, the line indicates the median value, and the whiskers extend to the minimum and maximum data points. This experiment was replicated twice. Source Data are provided as a Source Data file
